Receptor: TSKU
Organism: Homo sapiens
Protein name: Tsukushi

Ligands in cell-cell communication lists:
BMP4 (Bone morphogenetic protein 4): listed by NicheNet v1; predicted
GDF1 (Embryonic growth/differentiation factor 1): listed by NicheNet v1; predicted
GDF3 (Growth/differentiation factor 3): listed by NicheNet v1; predicted